An enzyme class
Reactions measured:
- ATP + Coenzyme A + Acetoacetate <-> Diphosphate + AMP + Acetoacetyl-CoA
- ATP + Coenzyme A + (S)-3-Hydroxybutanoate <-> Diphosphate + AMP + (S)-3-Hydroxybutanoyl-CoA

EC 6.2.1.16, acetoacetate---CoA ligase (SABIO-RK enzyme)
Other names: acetoacetate:CoA ligase (AMP-forming); acetoacetyl-CoA synthetase
Class: Ligases > Forming carbon-sulfur bonds > Acid--thiol ligases